Participants:
- a neolactoside VI(3)-alpha-NeuNAc-nLc6Cer [α-N-Neu5Ac-(2→3)-β-D-Gal-(1→4)-β-D-GlcNAc-(1→3)-β-D-Gal-(1→4)-β-D-GlcNAc-(1→3)-β-D-Gal-(1→4)-β-D-Glc-(1↔1')-Cer(1−)]: CHEBI:90339; formula C55H89N4O41R2, charge -1; SMILES *C(=O)N[C@@H](CO[C@@H]1O[C@H](CO)[C@@H](O[C@@H]2O[C@H](CO)[C@H](O)[C@H](O[C@@H]3O[C@H](CO)[C@@H](O[C@@H]4O[C@H](CO)[C@H](O)[C@H](O[C@@H]5O[C@H](CO)[C@@H](O[C@@H]6O[C@H](CO)[C@H](O)[C@H](O[C@]7(C(=O)[O-])C[C@H](O)[C@@H](NC(C)=O)[C@H]([C@H](O)[C@H](O)CO)O7)[C@H]6O)[C@H](O)[C@H]5NC(C)=O)[C@H]4O)[C@H](O)[C@H]3NC(C)=O)[C@H]2O)[C@H](O)[C@H]1O)[C@@H](*)O
- GDP-beta-L-fucose [GDP-β-L-fucose(2−)]: CHEBI:57273; formula C16H23N5O15P2, charge -2; SMILES C[C@@H]1O[C@H](OP(=O)([O-])OP(=O)([O-])OC[C@H]2O[C@@H](n3cnc4c(=O)[nH]c(N)nc43)[C@H](O)[C@@H]2O)[C@@H](O)[C@H](O)[C@@H]1O
- a neolactoside VI(3)-alpha-NeuAc,III(3)-alphaFuc-nLc6Cer [α-N-Neu5Ac-(2→3)-β-D-Gal-(1→4)-β-D-GlcNAc-(1→3)-β-D-Gal-(1→4)-[α-L-Fuc-(1→3)]-β-D-GlcNAc-(1→3)-β-D-Gal-(1→4)-β-D-Glc-(1↔1')-Cer(1−)]: CHEBI:90335; formula C61H99N4O45R2, charge -1; SMILES *C(=O)N[C@@H](CO[C@@H]1O[C@H](CO)[C@@H](O[C@@H]2O[C@H](CO)[C@H](O)[C@H](O[C@@H]3O[C@H](CO)[C@@H](O[C@@H]4O[C@H](CO)[C@H](O)[C@H](O[C@@H]5O[C@H](CO)[C@@H](O[C@@H]6O[C@H](CO)[C@H](O)[C@H](O[C@]7(C(=O)[O-])C[C@H](O)[C@@H](NC(C)=O)[C@H]([C@H](O)[C@H](O)CO)O7)[C@H]6O)[C@H](O)[C@H]5NC(C)=O)[C@H]4O)[C@H](O[C@@H]4O[C@@H](C)[C@@H](O)[C@@H](O)[C@@H]4O)[C@H]3NC(C)=O)[C@H]2O)[C@H](O)[C@H]1O)[C@@H](*)O
- GDP [GDP(3−)]: CHEBI:58189; formula C10H12N5O11P2, charge -3; SMILES Nc1nc2c(ncn2[C@@H]2O[C@H](COP(=O)([O-])OP(=O)([O-])[O-])[C@@H](O)[C@H]2O)c(=O)[nH]1
- H(+) [hydron]: CHEBI:15378; formula H, charge 1; SMILES [H+]
Reaction SMILES (left to right): *C(=O)N[C@@H](CO[C@@H]1O[C@H](CO)[C@@H](O[C@@H]2O[C@H](CO)[C@H](O)[C@H](O[C@@H]3O[C@H](CO)[C@@H](O[C@@H]4O[C@H](CO)[C@H](O)[C@H](O[C@@H]5O[C@H](CO)[C@@H](O[C@@H]6O[C@H](CO)[C@H](O)[C@H](O[C@]7(C(=O)[O-])C[C@H](O)[C@@H](NC(C)=O)[C@]([H])([C@H](O)[C@H](O)CO)O7)[C@H]6O)[C@H](O)[C@H]5NC(C)=O)[C@H]4O)[C@H](O)[C@H]3NC(C)=O)[C@H]2O)[C@H](O)[C@H]1O)[C@@H](*)O.C[C@@H]1O[C@H](OP(=O)([O-])OP(=O)([O-])OC[C@H]2O[C@@H](N3/C=N\C4=C3N=C(N)NC4=O)[C@H](O)[C@@H]2O)[C@@H](O)[C@H](O)[C@@H]1O>>*C(=O)N[C@@H](CO[C@@H]1O[C@H](CO)[C@@H](O[C@@H]2O[C@H](CO)[C@H](O)[C@H](O[C@@H]3O[C@H](CO)[C@@H](O[C@@H]4O[C@H](CO)[C@H](O)[C@H](O[C@@H]5O[C@H](CO)[C@@H](O[C@@H]6O[C@H](CO)[C@H](O)[C@H](O[C@]7(C(=O)[O-])C[C@H](O)[C@@H](NC(C)=O)[C@]([H])([C@H](O)[C@H](O)CO)O7)[C@H]6O)[C@H](O)[C@H]5NC(C)=O)[C@H]4O)[C@H](O[C@@H]4O[C@@H](C)[C@@H](O)[C@@H](O)[C@@H]4O)[C@H]3NC(C)=O)[C@H]2O)[C@H](O)[C@H]1O)[C@@H](*)O.NC1=NC2=C(N=CN2[C@@H]2O[C@H](COP(=O)([O-])OP(=O)([O-])[O-])[C@@H](O)[C@H]2O)C(=O)N1.[H+]
Status: approved, chemically balanced.

Enzymes curated in Swiss-Prot (5 proteins, 5 organisms):
- Homo sapiens (Human): FUT5, 4-galactosyl-N-acetylglucosaminide 3-alpha-L-fucosyltransferase FUT5 (Q11128; physiological direction left-to-right; experimental; PMID:17604274, PMID:7721776)
- Gorilla gorilla gorilla (Western lowland gorilla): FUT5, 4-galactosyl-N-acetylglucosaminide 3-alpha-L-fucosyltransferase FUT5 (Q8HYJ7; physiological direction left-to-right; by similarity)
- Hylobates lar (Lar gibbon) (White-handed gibbon): FUT5, 4-galactosyl-N-acetylglucosaminide 3-alpha-L-fucosyltransferase FUT5 (Q8HYJ3; physiological direction left-to-right; by similarity)
- Pan troglodytes (Chimpanzee): FUT5, 4-galactosyl-N-acetylglucosaminide 3-alpha-L-fucosyltransferase FUT5 (P56433; physiological direction left-to-right; by similarity)
- Pongo pygmaeus (Bornean orangutan): FUT5, 4-galactosyl-N-acetylglucosaminide 3-alpha-L-fucosyltransferase FUT5 (Q8HYJ4; physiological direction left-to-right; by similarity)

Literature: PMID:17604274

These participants make up RHEA:48352: a neolactoside VI(3)-alpha-NeuNAc-nLc6Cer + GDP-beta-L-fucose = a neolactoside VI(3)-alpha-NeuAc,III(3)-alphaFuc-nLc6Cer + GDP + H(+)
General form of 1 reaction(s):
- a neolactoside VI(3)-alpha-NeuNAc-nLc6Cer(d18:1(4E)) + GDP-beta-L-fucose = a neolactoside VI(3)-alpha-NeuAc,III(3)-alpha-Fuc-nLc6Cer(d18:1(4E)) + GDP + H(+) (RHEA:83519)
